MNXR181356: alcohol dehydrogenase [NAD(P)+]

Reaction: NADH + decanal = (+)-neomenthol + NAD(+)
Not balanced or not checked.
Compounds:
- NADH (MNXM10; chebi:57945), C21H27N7O14P2, charge -2, SMILES NC(=O)C1=CN([C@@H]2O[C@H](COP(=O)([O-])OP(=O)([O-])OC[C@H]3O[C@@H](N4C=NC5=C4N=CN=C5N)[C@H](O)[C@@H]3O)[C@@H](O)[C@H]2O)C=CC1
- decanal (MNXM7260; chebi:31457), C10H20O, charge 0, SMILES CCCCCCCCCC=O
- (+)-neomenthol (MNXM3117; chebi:15402), C10H20O, charge 0, SMILES CC(C)[C@@H]1CC[C@@H](C)C[C@@H]1O
- NAD(+) (MNXM8; chebi:57540), C21H26N7O14P2, charge -1, SMILES NC(=O)C1=CC=C[N+]([C@@H]2O[C@H](COP(=O)([O-])OP(=O)([O-])OC[C@H]3O[C@@H](N4C=NC5=C4N=CN=C5N)[C@H](O)[C@@H]3O)[C@@H](O)[C@H]2O)=C1
EC numbers: 1.1.1.71 (alcohol dehydrogenase [NAD(P)(+)])

The same reaction in each source database:
- ModelSEED rxn36021 (alcohol dehydrogenase [NAD(P)+]; ALCOHOL-DEHYDROGENASE-NADP+-RXN.c.metaexp.CPD-1905_CPD-8490_NAD_NADH; alcohol dehydrogenase [NAD(P)]; alcohol:NAD(P)+ oxidoreductase; aldehyde reductase (NADPH/NADH); retinal reductase): NAD + H+ + (+)-Neomenthol = NADH + Decanal
